MNXR97661: DTTP transport via dGDP antiport

Reaction: dTTP [side 1] + dGDP [side 2] = dTTP [side 2] + dGDP [side 1]
Mass and charge balanced. Transport between compartments.
Compounds:
- dTTP (MNXM394; chebi:37568), C10H13N2O14P3, charge -4, SMILES CC1=CN([C@H]2C[C@H](O)[C@@H](COP(=O)([O-])OP(=O)([O-])OP(=O)([O-])[O-])O2)C(=O)NC1=O
- dGDP (MNXM436; chebi:58595), C10H12N5O10P2, charge -3, SMILES NC1=NC2=C(N=CN2[C@H]2C[C@H](O)[C@@H](COP(=O)([O-])OP(=O)([O-])[O-])O2)C(=O)N1

The same reaction in each source database:
- BiGG DNDPt48m (DTTP transport via dGDP antiport): DGDP C10H12N5O10P2 [cytosol] + DTTP C10H13N2O14P3 [mitochondrion] = DTTP C10H13N2O14P3 [cytosol] + DGDP C10H12N5O10P2 [mitochondrion]
- VMH DNDPt48m: dGDP [mitochondrion] + dTTP [cytosol] => dGDP [cytosol] + dTTP [mitochondrion]
